vibriolysin
EC 3.4.24.25
Class: Hydrolases > Acting on peptide bonds (peptidases) > Metalloendopeptidases
Also called: Aeromonas proteolytica neutral proteinase; aeromonolysin

Reaction
  Preferential cleavage of bonds with bulky hydrophobic groups in P2 and P1'. Phe at P1' is the most favoured residue, which distinguished this enzyme from thermolysin

Comment
  Thermostable enzyme from Vibrio proteolyticus (formerly Aeromonas proteolytica). Specificity related to, but distinct from, those of thermolysin and bacillolysin [1]. A zinc metallopeptidase in family M4 (thermolysin family). Formerly included in EC 3.4.24.4

Orthologs
  vibriolysin (hap, nprV, K08604)

History
  EC 3.4.24.25 created 1972 as EC 3.4.24.4, part transferred 1992 to EC 3.4.24.25, modified 1997

References
  Holmquist B and Vallee BL. Esterase activity of zinc neutral proteases. Biochemistry 15:101-7 (1976) PMID:2276
  Wilkes SH and Prescott JM. Aeromonas neutral protease. Methods Enzymol 45:404-15 (1976) PMID:1012006
  Bayliss ME et al. Aeromonas neutral protease: specificity toward extended substrates. Arch Biochem Biophys 204:214-9 (1980) PMID:7000005
  Wilkes SH et al. Critical ionizing groups in Aeromonas neutral protease. J Biol Chem 263:1821-5 (1988) PMID:3123480
  David VA et al. Cloning, sequencing and expression of the gene encoding the extracellular neutral protease, vibriolysin, of Vibrio proteolyticus. Gene 112:107-12 (1992) PMID:1551587
